5-Phosphonooxy-L-lysine (cpd02137) in ModelSEED biochemistry

formula C6H14N2O6P, charge -1, mass 242.0; SMILES [NH3+]C[C@@H](CC[C@H]([NH3+])C(=O)[O-])OP(=O)([O-])[O-]; InChIKey WLPXLNNUXMDSPG-UHNVWZDZSA-M

Synonyms: (2S,5R)-2,6-diazaniumyl-5-(phosphonatooxy)hexanoate; (5R)-5-phosphooxy-L-lysine; (5R)-5-Phosphonooxy-L-lysine; O-Phosphohydroxy-L-lysine

KEGG C03366; MetaCyc 5-PHOSPHONOOXY-L-LYSINE; ChEBI 57882

Formed in:
- GTP + 5-Hydroxylysine <=> GDP + 5-Phosphonooxy-L-lysine (rxn02422, EC 2.7.1.81)
- GTP + 5-HYDROXY-L-LYSINE <=> GDP + H+ + 5-Phosphonooxy-L-lysine (rxn19916, EC 2.7.1.81)
- GTP + L-Hydroxylysine <=> GDP + H+ + 5-Phosphonooxy-L-lysine (rxn39395)
Consumed in:
- H2O + 5-Phosphonooxy-L-lysine => Phosphate + NH3 + Allysine (rxn40116, EC 4.2.3.134)